MNXR178629: TDCEACT1-RXN.c

Reaction: 5'-deoxyadenosine (MNXM1103313) + Oxidized-flavodoxins (MNXM1105930) + KETOBUTFORMLY-MONOMER (MNXM527664) = Reduced-flavodoxins (MNXM1107626) + S-adenosyl-L-methionine (MNXM1363767) + KETOBUTFORMLY-INACT-MONOMER (MNXM527663)
Not balanced or not checked.
EC numbers: 1.97.1.4 ([formate-C-acetyltransferase]-activating enzyme)

The same reaction in each source database:
- ModelSEED rxn29005 (TDCEACT1-RXN.c): S-Adenosyl-L-methionine + Reduced-flavodoxins + KETOBUTFORMLY-INACT-MONOMER = 5'-Deoxyadenosine + Oxidized-flavodoxins + KETOBUTFORMLY-MONOMER
